MNXR149508: gibberellin 3beta-dioxygenase

Reaction: gibberellin A4 + CO2 + succinate = gibberellin A9 + 2-oxoglutarate + O2
Mass and charge balanced.
EC numbers: 1.14.11.15 (gibberellin 3beta-dioxygenase)

The same reaction in each source database:
- Rhea 68996: gibberellin A9 + 2-oxoglutarate + O2 = gibberellin A4 + succinate + CO2
- SABIO-RK 5918: O2 + 2-Oxoglutarate + Gibberellin A9 = CO2 + Succinate + Gibberellin A4
